MNXR118593: (3R)-hydroxyacyl-CoA dehydrogenase

Reaction: 3-oxooctanoyl-CoA (MNXM1093448) + NADH (MNXM10) + H(+) (MNXM1) = (3R)-hydroxyoctanoyl-CoA (MNXM31570) + NAD(+) (MNXM8)
Mass and charge balanced.
Compounds:
- 3-oxooctanoyl-CoA (MNXM1093448; chebi:62619), C29H44N7O18P3S, charge -4, SMILES CCCCCC(=O)CC(=O)SCCNC(=O)CCNC(=O)[C@H](O)C(C)(C)COP(=O)([O-])OP(=O)([O-])OC[C@H]1O[C@@H](N2C=NC3=C2N=CN=C3N)[C@H](O)[C@@H]1OP(=O)([O-])[O-]
- NADH (MNXM10; chebi:57945), C21H27N7O14P2, charge -2, SMILES NC(=O)C1=CN([C@@H]2O[C@H](COP(=O)([O-])OP(=O)([O-])OC[C@H]3O[C@@H](N4C=NC5=C4N=CN=C5N)[C@H](O)[C@@H]3O)[C@@H](O)[C@H]2O)C=CC1
- H(+) (MNXM1; mnx:PROTON), H, charge 1, SMILES [H+]
- (3R)-hydroxyoctanoyl-CoA (MNXM31570; chebi:74279), C29H46N7O18P3S, charge -4, SMILES CCCCC[C@@H](O)CC(=O)SCCNC(=O)CCNC(=O)[C@H](O)C(C)(C)COP(=O)([O-])OP(=O)([O-])OC[C@H]1O[C@@H](N2C=NC3=C2N=CN=C3N)[C@H](O)[C@@H]1OP(=O)([O-])[O-]
- NAD(+) (MNXM8; chebi:57540), C21H26N7O14P2, charge -1, SMILES NC(=O)C1=CC=C[N+]([C@@H]2O[C@H](COP(=O)([O-])OP(=O)([O-])OC[C@H]3O[C@@H](N4C=NC5=C4N=CN=C5N)[C@H](O)[C@@H]3O)[C@@H](O)[C@H]2O)=C1
EC numbers: 1.1.1.M19; 1.1.1.n12 ((3R)-hydroxyacyl-CoA dehydrogenase)

The same reaction in each source database:
- MetaCyc RXN-14275: (R)-3-hydroxyoctanoyl-CoA + NAD+ => 3-oxooctanoyl-CoA + NADH + H+
- Rhea 40191: (3R)-hydroxyoctanoyl-CoA + NAD(+) = 3-oxooctanoyl-CoA + NADH + H(+)
- SABIO-RK 14400: NAD+ + (R)-3-Hydroxyoctanoyl-CoA = NADH + H+ + 3-Oxooctanoyl-CoA
- ModelSEED rxn46711: NAD + (R)-3-Hydroxycapryloyl-CoA = NADH + H+ + 3-Oxooctanoyl-CoA
